MNXR189644: Glycerophosphodiester phosphodiesterase (Glycerophosphoinositol)

Reaction: myo-inositol (MNXM1105941) + H(+) (MNXM1) + sn-glycerol 3-phosphate (MNXM66) = sn-glycero-3-phospho-1D-myo-inositol (MNXM1517) + H2O (WATER)
Mass and charge balanced.
EC numbers: 3.1.4.44 (glycerophosphoinositol glycerophosphodiesterase); 3.1.4.46 (glycerophosphodiester phosphodiesterase)

The same reaction in each source database:
- BiGG GPDDA5 (Glycerophosphodiester phosphodiesterase (Glycerophosphoinositol)): Glycerol 3-phosphate + H+ + Myo-Inositol = Sn-Glycero-3-phospho-1-inositol + H2O H2O
- BiGG GPDDA5pp (Glycerophosphodiester phosphodiesterase (Glycerophosphoinositol)): Glycerol 3-phosphate + H+ + Myo-Inositol = Sn-Glycero-3-phospho-1-inositol + H2O H2O
- KEGG R01193 (1-(sn-glycero-3-phospho)-1D-myo-inositol glycerophosphohydrolase): sn-Glycero-3-phospho-1-inositol + H2O <=> myo-Inositol + sn-Glycerol 3-phosphate
- MetaCyc 3.1.4.44-RXN: 1-(sn-glycero-3-phospho)-1D-myo-inositol + H2O => H+ + myo-inositol + sn-glycerol 3-phosphate
- Rhea 16501: sn-glycero-3-phospho-1D-myo-inositol + H2O = myo-inositol + sn-glycerol 3-phosphate + H(+)
- ModelSEED rxn00889 (1-(sn-glycero-3-phospho)-1D-myo-inositol glycerophosphohydrolase; Glycerophosphodiester phosphodiesterase (Glycerophosphoinositol); R01193; glycerophosphoinositol glycerophosphodiesterase; sn-Glycero-3-phospho-1-inositol glycerophosphohydrolase; sn-glycero(3)phosphoinositol glycerophosphohydrolase; sn-glycero-3-phospho-1-inositol glycerophosphohydrolase): H2O + sn-glycero-3-Phospho-1-inositol = H+ + Glycerol-3-phosphate + L-Inositol
- ModelSEED rxn29960 (Glycerophosphodiester phosphodiesterase (Glycerophosphoinositol); 1-(sn-glycero-3-phospho)-1D-myo-inositol glycerophosphohydrolase; GPDDA5pp; glycerophosphoinositol glycerophosphodiesterase; sn-Glycero-3-phospho-1-inositol glycerophosphohydrolase; sn-glycero(3)phosphoinositol glycerophosphohydrolase; sn-glycero-3-phospho-1-inositol glycerophosphohydrolase): H2O + sn-glycero-3-Phospho-1-inositol = H+ + Glycerol-3-phosphate + L-Inositol
- VMH HMR_9537: Water + 1-(sn-Glycero-3-phospho)-1D-myo-inositol => h + myo-inositol + Glycerol 3-phosphate
